Androstenedione
Rattus norvegicus, Comparative Toxicogenomics Database, MeSH D000735

Androstenedione results in increased expression of mRNA:
- Cyp11a1, Cyp19a1, Nr5a2 (PMID 21273442)
- Nos2 (PMID 21439382)

Androstenedione results in decreased expression of mRNA:
- Cyp19a1, Faslg (PMID 21439382)

Androstenedione binds to protein:
- Ar (PMID 14565775)

Interactions in context:
- AR mutant form inhibits the reaction [Androstenedione results in increased expression of NR5A2 mRNA] (PMID 21273442)
- CGA protein results in increased secretion of Androstenedione (PMID 14657608)
- LEP protein inhibits the reaction [CGA protein results in increased secretion of Androstenedione] (PMID 14657608)
- Sodium Glutamate inhibits the reaction [CGA protein results in increased secretion of Androstenedione] (PMID 14657608)
- bicalutamide inhibits the reaction [Androstenedione results in increased expression of CYP11A1 protein] (PMID 21273442)
- [Diethylstilbestrol results in decreased expression of CYP11A1 protein] which results in decreased abundance of Androstenedione (PMID 23873838)
- Finasteride promotes the reaction [Androstenedione results in increased expression of CYP11A1 mRNA] (PMID 21273442)
- formestane promotes the reaction [Androstenedione results in increased expression of CYP11A1 mRNA] (PMID 21273442)
- [Androstenedione results in decreased expression of CYP19A1 mRNA] which results in decreased abundance of Estradiol (PMID 21439382)
- bicalutamide inhibits the reaction [Androstenedione results in increased expression of CYP19A1 protein] (PMID 21273442)
- CYP19A1 protein results in increased metabolism of Androstenedione (PMID 16569475)
- Finasteride promotes the reaction [Androstenedione results in increased expression of CYP19A1 mRNA] (PMID 21273442)
- formestane promotes the reaction [Androstenedione results in increased expression of CYP19A1 mRNA] (PMID 21273442)

Effects on cell and tissue processes:
- Aconitine inhibits the reaction [Androstenedione results in increased androgen biosynthetic process], in Leydig Cells, Cells, Cultured (PMID 31499053)
- Androstenedione results in increased androgen biosynthetic process, in Leydig Cells, Cells, Cultured (PMID 31184881, 31499053)
- Androstenedione results in increased androgen biosynthetic process, in Testis (PMID 27388148)
- [Androstenedione results in increased androgen biosynthetic process] which results in increased chemical synthesis of Androstane-3,17-diol, in Leydig Cells, Cells, Cultured (PMID 31184881)
- Butylated Hydroxyanisole inhibits the reaction [Androstenedione results in increased androgen biosynthetic process], in Testis (PMID 27388148)
- [di-n-hexyl phthalate results in decreased androgen biosynthetic process] which results in decreased abundance of Androstenedione, in Testis (PMID 26934186)
- Androstenedione affects androgen metabolic process, in Leydig Cells (PMID 32898603)
- Androstenedione affects androgen metabolic process, in Leydig Cells, Cells, Cultured (PMID 27148549)
- [Androstenedione affects androgen metabolic process] which results in increased abundance of Androstane-3,17-diol, in Leydig Cells, Cells, Cultured (PMID 27148549)
- [Androstenedione affects androgen metabolic process] which results in increased abundance of Testosterone, in Leydig Cells, Cells, Cultured (PMID 27148549)
- [Androstenedione affects androgen metabolic process] which results in increased secretion of Dihydrotestosterone metabolite, in Leydig Cells (PMID 32898603)
- [Androstenedione affects androgen metabolic process] which results in increased secretion of Testosterone, in Leydig Cells (PMID 32898603)
- Dibutyl Phthalate inhibits the reaction [[Androstenedione affects androgen metabolic process] which results in increased abundance of Androstane-3,17-diol], in Leydig Cells, Cells, Cultured (PMID 27148549)
- monobutyl phthalate promotes the reaction [[Androstenedione affects androgen metabolic process] which results in increased abundance of Testosterone], in Leydig Cells, Cells, Cultured (PMID 27148549)
- trimethyltin inhibits the reaction [[Androstenedione affects androgen metabolic process] which results in increased secretion of Dihydrotestosterone metabolite], in Leydig Cells (PMID 32898603)
- trimethyltin inhibits the reaction [[Androstenedione affects androgen metabolic process] which results in increased secretion of Testosterone], in Leydig Cells (PMID 32898603)
- [D-Aspartic Acid affects androstenedione secretion] which results in increased abundance of Androstenedione, in Serum (PMID 24713504)
- [Sodium Glutamate results in decreased androstenedione secretion] which results in decreased abundance of Androstenedione, in Leydig Cells (PMID 14657608)
- [daidzein affects hormone metabolic process] which results in decreased abundance of Androstenedione, in Plasma (PMID 39954026)
- [Atorvastatin results in decreased steroid biosynthetic process] which results in decreased abundance of Androstenedione, in Adrenal Glands (PMID 29574565)
- [Atorvastatin results in decreased steroid biosynthetic process] which results in decreased abundance of Androstenedione, in Testis (PMID 29574565)
- [Atorvastatin results in decreased steroid biosynthetic process] which results in decreased abundance of Androstenedione, in Plasma (PMID 29574565)
- [D-Aspartic Acid affects steroid biosynthetic process] which results in increased abundance of Androstenedione, in Testis (PMID 24713504)
- [D-Aspartic Acid affects steroid biosynthetic process] which results in increased abundance of Androstenedione, in Leydig Cells (PMID 24713504)
- Androstenedione results in increased testosterone biosynthetic process, in Testis (PMID 27388148)
- Androstenedione results in increased testosterone secretion, in Leydig Cells, Cells, Cultured (PMID 19603415)
